A KEGG ortholog group

Functional classification:
* KEGG Orthology (KO) > Not Included in Pathway or Brite > Poorly characterized > Function unknown

The ortholog described above: uncharacterized protein
KEGG ortholog K07075

Genes in model organisms:
* Synechocystis sp. PCC 6803: sll1504, slr1241, slr5017, ssl2749, ssl8005

Cross-references:
* COG: COG1669
